Caption: A schematic represented the potential endothelial-dependent vasodilation mechanisms of DK. DK possess potential vasodilatory effects by upregulating the expression of PI3K/Akt/eNOS and enhancing the [Ca2+]cytol transit via AchM3R, resulting in NO formation in endothelial cells.
Paper: Ecklonia cava Extract and Its Derivative Dieckol Promote Vasodilation by Modulating Calcium Signaling and PI3K/AKT/eNOS Pathway in In Vitro and In Vivo Models. Yu-An Lu, et al. Biomedicines. 2021 Apr;9(4):438. PMC8073412, F8
Pathway figure: Ecklonia cava Extract and Its Derivative Dieckol Promote Vasodilation by Modulating Calcium Signaling and PI3K/AKT/eNOS Pathway in In Vitro and In Vivo Models
